One subsystem of Szappanos2011_GeneticInteractionNetwork_YeastMetabolism (BioModels MODEL1107190000), a genome-scale metabolic model of Saccharomyces cerevisiae: 19 reactions and 10 genes.

1. 2 aceto 2 hydroxybutanoate synthase mitochondrial, EC 4.1.3.18
   2 Oxobutanoate + H + Pyruvate => S 2 Aceto 2 hydroxybutanoate + CO2  (mitochondria)
   Genes: ILV6 [YCL009C] and ILV2 [YMR108W]

2. ketol acid reductoisomerase 2 Aceto 2 hydroxybutanoate mitochondrial, EC 1.1.1.86
   S 2 Aceto 2 hydroxybutanoate + H + Nicotinamide adenine dinucleotide phosphate reduced => R 2 3 Dihydroxy 3 methylpentanoate + NADP+  (mitochondria)
   Genes: ILV5 [YLR355C]

3. dihydroxy acid dehydratase 2 3 dihydroxy 3 methylpentanoate mitochondrial, EC 4.2.1.9
   R 2 3 Dihydroxy 3 methylpentanoate => S 3 Methyl 2 oxopentanoate + H2O  (mitochondria)
   Genes: ILV3 [YJR016C]

4. isoleucine transaminase mitochondrial, EC 2.6.1.42
   2 Oxoglutarate + L Isoleucine <=> S 3 Methyl 2 oxopentanoate + L Glutamate  (mitochondria)
   Genes: BAT1 [YHR208W]

5. leucine transaminase mitochondrial, EC 2.6.1.6
   2 Oxoglutarate + L Leucine <=> 4 Methyl 2 oxopentanoate + L Glutamate  (mitochondria)
   Genes: BAT1 [YHR208W]

6. acetolactate synthase mitochondrial, EC 4.1.3.18
   H + 2 Pyruvate => S 2 Acetolactate + CO2  (mitochondria)
   Genes: ILV6 [YCL009C] and ILV2 [YMR108W]

7. acetohydroxy acid isomeroreductase mitochondrial, EC 1.1.1.86
   S 2 Acetolactate + H + Nicotinamide adenine dinucleotide phosphate reduced => R 2 3 Dihydroxy 3 methylbutanoate + NADP+  (mitochondria)
   Genes: ILV5 [YLR355C]

8. dihydroxy acid dehydratase 2 3 dihydroxy 3 methylbutanoate mitochondrial, EC 4.2.1.9
   R 2 3 Dihydroxy 3 methylbutanoate => 3 Methyl 2 oxobutanoate + H2O  (mitochondria)
   Genes: ILV3 [YJR016C]

9. 2 isopropylmalate synthase mitochondrial, EC 4.1.3.12
   3 Methyl 2 oxobutanoate + Acetyl CoA + H2O => 3 Carboxy 3 hydroxy 4 methylpentanoate + CoA + H  (mitochondria)
   Genes: LEU4 [YNL104C]

10. isoleucine transaminase, EC 2.6.1.42
   2 Oxoglutarate + L Isoleucine <=> S 3 Methyl 2 oxopentanoate + L Glutamate  (cytosol)
   Genes: BAT2 [YJR148W]

11. leucine transaminase, EC 2.6.1.6
   2 Oxoglutarate + L Leucine <=> 4 Methyl 2 oxopentanoate + L Glutamate  (cytosol)
   Genes: BAT2 [YJR148W]

12. valine transaminase, EC 2.6.1.42
   2 Oxoglutarate + L Valine <=> 3 Methyl 2 oxobutanoate + L Glutamate  (cytosol)
   Genes: BAT2 [YJR148W]

13. 2 isopropylmalate synthase, EC 4.1.3.12
   3 Methyl 2 oxobutanoate + Acetyl CoA + H2O => 3 Carboxy 3 hydroxy 4 methylpentanoate + CoA + H  (cytosol)
   Genes: LEU9 [YOR108W] or LEU4 [YNL104C]

14. 2 isopropylmalate hydratase, EC 4.2.1.33
   2 Isopropylmaleate + H2O <=> 3 Carboxy 3 hydroxy 4 methylpentanoate  (cytosol)
   Genes: LEU1 [YGL009C]

15. 3 isopropylmalate dehydrogenase, EC 1.1.1.85
   3 Carboxy 2 hydroxy 4 methylpentanoate + NAD+ => 3 Carboxy 4 methyl 2 oxopentanoate + H + Nicotinamide adenine dinucleotide reduced  (cytosol)
   Genes: LEU2 [YCL018W]

16. 2 Oxo 4 methyl 3 carboxypentanoate decarboxylation, EC 1.1.1.85
   3 Carboxy 4 methyl 2 oxopentanoate + H => 4 Methyl 2 oxopentanoate + CO2  (cytosol)
   Genes: BAT2 [YJR148W]

17. 3 isopropylmalate dehydratase, EC 4.2.1.33
   3 Carboxy 2 hydroxy 4 methylpentanoate <=> 2 Isopropylmaleate + H2O  (cytosol)
   Genes: LEU1 [YGL009C]

18. 2 oxo 4 methyl 3 carboxypentanoate decarboxylation, EC 1.1.1.85
   3 Carboxy 4 methyl 2 oxopentanoate + H => 4 Methyl 2 oxopentanoate + CO2  (mitochondria)
   Genes: BAT1 [YHR208W]

19. valine transaminase mitochondiral, EC 2.6.1.42
   2 Oxoglutarate + L Valine => 3 Methyl 2 oxobutanoate + L Glutamate  (mitochondria)
   Genes: BAT1 [YHR208W]

Genes: ILV6, ILV2, ILV3, BAT2, BAT1, LEU2, LEU1, LEU9, LEU4, ILV5

Subsystem: Valine  Leucine  and Isoleucine Metabolism